Modeling insulin kinetics: responses to a single oral glucose administration or ambulatory-fed conditions (CellML model)

Publication: PMID 11226623

Please note that this particular variant of the model is the basic core model which includes three main variables : plasma insulin concentration (x), glucose concentration (y), and the density of the pancreatic beta cells (z).
ABSTRACT: This paper presents a nonlinear mathematical model of the glucose-insulin feedback system, which has been extended to incorporate the beta-cells' function on maintaining and regulating plasma insulin level in man. Initially, a gastrointestinal absorption term for glucose is utilized to effect the glucose absorption by the intestine and the subsequent release of glucose into the bloodstream, taking place at a given initial rate and falling off exponentially with time. An analysis of the model is carried out by the singular perturbation technique in order to derive boundary conditions on the system parameters which identify, in particular, the existence of limit cycles in our model system consistent with the oscillatory patterns often observed in clinical data. We then utilize a sinusoidal term to incorporate the temporal absorption of glucose in order to study the responses in the patients under ambulatory-fed conditions. A numerical investigation is carried out in this case to construct a bifurcation diagram to identify the ranges of parametric values for which chaotic behavior can be expected, leading to interesting biological interpretations.
model diagram Schematic diagram of the pancreatic beta-cells. Glucose is taken up and produced in response to insulin secretion and clearance. Beta-cell formation and loss represent the rates at which beta-cells replicate and die.
The original paper reference is cited below:
Modeling insulin kinetics: responses to a single oral glucose administration or ambulatory-fed conditions. Yongwimon Lenbury, Sitipong Ruktamatakul, and Somkid Amornsamarnkul, 2001, Mathematical Biosciences, 59, 15-25. PubMed ID: 11226623

Component x
  values: r1 = 0.2, r2 = 0.1, c1 = 0.1
  d(x)/dtime = z * (r1 * y + -r2 * x + c1)
Component y
  values: r3 = 0.1, r4 = 0.1, c2 = 0.1
  d(y)/dtime = epsilon * (r3 / z + -r4 * x + c2)
Component z
  values: r5 = 0.1, r6 = 0.1, r7 = 0.05, z_ = 2, y_ = 1.24
  z = {1e-07 if abs(zReal) < 1e-07; otherwise zReal}
  d(zReal)/dtime = r5 * (y - y_) * (z_ - z) + r6 * z * (z_ - z) - r7 * z
Component model_constants
  values: epsilon = 0.1